RHEA:17285: monoglucosyldiacylglycerol synthase

Enzyme classification: EC 2.4.1.336, monoglucosyldiacylglycerol synthase
Equation: a 1,2-diacyl-sn-glycerol + UDP-alpha-D-glucose = a 1,2-diacyl-3-O-(beta-D-glucopyranosyl)-sn-glycerol + UDP + H(+)
Participants:
- a 1,2-diacyl-sn-glycerol [1,2-diacyl-sn-glycerol]: CHEBI:17815; formula C5H6O5R2, charge 0; SMILES [1*]C(=O)OC[C@H](CO)OC([2*])=O
- UDP-alpha-D-glucose [UDP-α-D-glucose(2−)]: CHEBI:58885; formula C15H22N2O17P2, charge -2; SMILES O=c1ccn([C@@H]2O[C@H](COP(=O)([O-])OP(=O)([O-])O[C@H]3O[C@H](CO)[C@@H](O)[C@H](O)[C@H]3O)[C@@H](O)[C@H]2O)c(=O)[nH]1
- a 1,2-diacyl-3-O-(beta-D-glucopyranosyl)-sn-glycerol [3-β-D-glucosyl-1,2-diacyl-sn-glycerol]: CHEBI:75799; formula C11H16O10R2, charge 0; SMILES *C(=O)OC[C@H](CO[C@@H]1O[C@H](CO)[C@@H](O)[C@H](O)[C@H]1O)OC(*)=O
- UDP [UDP(3−)]: CHEBI:58223; formula C9H11N2O12P2, charge -3; SMILES O=c1ccn([C@@H]2O[C@H](COP(=O)([O-])OP(=O)([O-])[O-])[C@@H](O)[C@H]2O)c(=O)[nH]1
- H(+) [hydron]: CHEBI:15378; formula H, charge 1; SMILES [H+]
Reaction SMILES (left to right): [1*]C(=O)OC[C@H](CO)OC([2*])=O.O=C1C=CN([C@@H]2O[C@H](COP(=O)([O-])OP(=O)([O-])O[C@H]3O[C@H](CO)[C@@H](O)[C@H](O)[C@H]3O)[C@@H](O)[C@H]2O)C(=O)N1>>*C(=O)OC[C@H](CO[C@@H]1O[C@H](CO)[C@@H](O)[C@H](O)[C@H]1O)OC(*)=O.O=C1C=CN([C@@H]2O[C@H](COP(=O)([O-])OP(=O)([O-])[O-])[C@@H](O)[C@H]2O)C(=O)N1.[H+]
Status: approved, chemically balanced.
Cross-references: MetaCyc RXN-16648; KEGG R02689
Comment: Published in: "Lipid biosynthesis in the blue-green alga (cyanobacterium), Anabaena variabilis III. UDPglucose:diacylglycerol glucosyltransferase activity in vitro." Sato N., Murata M. Plant Cell Physiol. 23:1115-1120(1982)

Enzymes curated in Swiss-Prot (43 proteins, 43 organisms):
- Bacillus subtilis (strain 168): ugtP, Processive diacylglycerol beta-glucosyltransferase (P54166; experimental; PMID:9720862)
- Mycoplasmoides genitalium (strain ATCC 33530 / DSM 19775 / NCTC 10195 / G37) (Mycoplasma genitalium): MG335.2, Processive diacylglycerol beta-glycosyltransferase (Q9ZB73; experimental; PMID:21835921)
- Mycoplasmoides pneumoniae (strain ATCC 29342 / M129 / Subtype 1) (Mycoplasma pneumoniae): MPN_483, Processive diacylglycerol beta-glycosyltransferase (P75302; experimental; PMID:17697098)
- Nostoc sp. (strain PCC 7120 / SAG 25.82 / UTEX 2576): all4933, Beta-monoglucosyldiacylglycerol synthase (Q8YMK0; experimental; PMID:16714404)
- Staphylococcus aureus (strain COL): ugtP, Processive diacylglycerol beta-glucosyltransferase (Q5HH69; experimental; PMID:10848996)
- Staphylococcus aureus (strain NCTC 8325 / PS 47): ugtP, Processive diacylglycerol beta-glucosyltransferase (Q2FZP7; experimental; PMID:11344159)
- Synechocystis sp. (strain ATCC 27184 / PCC 6803 / Kazusa): sll1377, Beta-monoglucosyldiacylglycerol synthase (P74165; experimental; PMID:16714404)
- Trichormus variabilis (strain ATCC 29413 / PCC 7937) (Anabaena variabilis): Ava_2217, Beta-monoglucosyldiacylglycerol synthase (Q3MB01; experimental)
- Bacillus anthracis: ugtP, Processive diacylglycerol beta-glucosyltransferase (Q81YW9; by sequence model)
- Bacillus anthracis (strain A0248): ugtP, Processive diacylglycerol beta-glucosyltransferase (C3PCX2; by sequence model)
- Bacillus anthracis (strain CDC 684 / NRRL 3495): ugtP, Processive diacylglycerol beta-glucosyltransferase (C3LHC1; by sequence model)
- Bacillus cereus (strain 03BB102): ugtP, Processive diacylglycerol beta-glucosyltransferase (C1EWE6; by sequence model)
- Bacillus cereus (strain AH187): ugtP, Processive diacylglycerol beta-glucosyltransferase (B7HU46; by sequence model)
- Bacillus cereus (strain AH820): ugtP, Processive diacylglycerol beta-glucosyltransferase (B7JNE4; by sequence model)
- Bacillus cereus (strain ATCC 10987 / NRS 248): ugtP, Processive diacylglycerol beta-glucosyltransferase (Q73DZ5; by sequence model)
- Bacillus cereus (strain ATCC 14579 / DSM 31 / CCUG 7414 / JCM 2152 / NBRC 15305 / NCIMB 9373 / NCTC 2599 / NRRL B-3711): ugtP, Processive diacylglycerol beta-glucosyltransferase (Q81IA1; by sequence model)
- Bacillus cereus (strain B4264): ugtP, Processive diacylglycerol beta-glucosyltransferase (B7H9Q4; by sequence model)
- Bacillus cereus (strain G9842): ugtP, Processive diacylglycerol beta-glucosyltransferase (B7IW03; by sequence model)
- Bacillus cereus (strain Q1): ugtP, Processive diacylglycerol beta-glucosyltransferase (B9J2U2; by sequence model)
- Bacillus cereus (strain ZK / E33L): ugtP, Processive diacylglycerol beta-glucosyltransferase (Q63GD0; by sequence model)
- Bacillus cytotoxicus (strain DSM 22905 / CIP 110041 / 391-98 / NVH 391-98): ugtP, Processive diacylglycerol beta-glucosyltransferase (A7GKY0; by sequence model)
- Bacillus licheniformis (strain ATCC 14580 / DSM 13 / JCM 2505 / CCUG 7422 / NBRC 12200 / NCIMB 9375 / NCTC 10341 / NRRL NRS-1264 / Gibson 46): ugtP, Processive diacylglycerol beta-glucosyltransferase (Q65IA4; by sequence model)
- Bacillus mycoides (strain KBAB4) (Bacillus weihenstephanensis): ugtP, Processive diacylglycerol beta-glucosyltransferase (A9VSQ8; by sequence model)
- Bacillus pumilus (strain SAFR-032): ugtP, Processive diacylglycerol beta-glucosyltransferase (A8FED1; by sequence model)
- Bacillus thuringiensis (strain Al Hakam): ugtP, Processive diacylglycerol beta-glucosyltransferase (A0R9F0; by sequence model)
- Bacillus thuringiensis subsp. konkukian (strain 97-27): ugtP, Processive diacylglycerol beta-glucosyltransferase (Q6HNU4; by sequence model)
- Staphylococcus aureus (strain JH1): ugtP, Processive diacylglycerol beta-glucosyltransferase (A6U0C2; by sequence model)
- Staphylococcus aureus (strain JH9): ugtP, Processive diacylglycerol beta-glucosyltransferase (A5IRJ3; by sequence model)
- Staphylococcus aureus (strain MRSA252): ugtP, Processive diacylglycerol beta-glucosyltransferase (Q6GI67; by sequence model)
- Staphylococcus aureus (strain MSSA476): ugtP, Processive diacylglycerol beta-glucosyltransferase (Q6GAR0; by sequence model)
- Staphylococcus aureus (strain MW2): ugtP, Processive diacylglycerol beta-glucosyltransferase (Q8NXC3; by sequence model)
- Staphylococcus aureus (strain Mu3 / ATCC 700698): ugtP, Processive diacylglycerol beta-glucosyltransferase (A7X0P5; by sequence model)
- Staphylococcus aureus (strain Mu50 / ATCC 700699): ugtP, Processive diacylglycerol beta-glucosyltransferase (Q99V75; by sequence model)
- Staphylococcus aureus (strain N315): ugtP, Processive diacylglycerol beta-glucosyltransferase (Q7A6D2; by sequence model)
- Staphylococcus aureus (strain Newman): ugtP, Processive diacylglycerol beta-glucosyltransferase (A6QFM7; by sequence model)
- Staphylococcus aureus (strain USA300 / TCH1516): ugtP, Processive diacylglycerol beta-glucosyltransferase (A8Z0C1; by sequence model)
- Staphylococcus aureus (strain USA300): ugtP, Processive diacylglycerol beta-glucosyltransferase (Q2FI60; by sequence model)
- Staphylococcus aureus (strain bovine RF122 / ET3-1): ugtP, Processive diacylglycerol beta-glucosyltransferase (Q2YWW6; by sequence model)
- Staphylococcus carnosus (strain TM300): ugtP, Processive diacylglycerol beta-glucosyltransferase (B9DQ98; by sequence model)
- Staphylococcus epidermidis (strain ATCC 12228 / FDA PCI 1200): ugtP, Processive diacylglycerol beta-glucosyltransferase (Q8CPR3; by sequence model)
- Staphylococcus epidermidis (strain ATCC 35984 / DSM 28319 / BCRC 17069 / CCUG 31568 / BM 3577 / RP62A): ugtP, Processive diacylglycerol beta-glucosyltransferase (Q5HQE7; by sequence model)
- Staphylococcus haemolyticus (strain JCSC1435): ugtP, Processive diacylglycerol beta-glucosyltransferase (Q4L524; by sequence model)
- Staphylococcus saprophyticus subsp. saprophyticus (strain ATCC 15305 / DSM 20229 / NCIMB 8711 / NCTC 7292 / S-41): ugtP, Processive diacylglycerol beta-glucosyltransferase (Q49WE6; by sequence model)

Literature: PMID:17697098, PMID:24370445, PMID:12464611, PMID:16714404, PMID:9720862, PMID:21835921
